# SULT1C4
Organism: Homo sapiens
Identifier: O75897
Protein name: Sulfotransferase 1C4

Regulation collected from pathway and interaction resources:
- NR1H2 (Oxysterols receptor LXR-beta) induces transcription of SULT1C4 [ExTRI, NTNU.Curated; PMID 24335393]
- NR1H3 (Oxysterols receptor LXR-alpha) induces transcription of SULT1C4 [ExTRI, NTNU.Curated; PMID 24335393]
- NR1H4 (Bile acid receptor) induces transcription of SULT1C4 [ExTRI, NTNU.Curated; PMID 24335393]
- Small molecules without a cited paper, each acts on SULT1C4: 148124, 5426 [CancerDrugsDB]

Intercellular roles and location: intracellular